Adenosylcobalamin biosynthesis in Pyrococcus horikoshii (strain ATCC 700860 / DSM 12428 / JCM 9974 / NBRC 100139 / OT-3)

Class: Cofactor biosynthesis

Member: Probable cobalamin biosynthesis protein CobD, gene cobD (PH0376), UniProt O58114
  Location: Cell membrane; Multi-pass membrane protein
  Function: Converts cobyric acid to cobinamide by the addition of aminopropanol on the F carboxylic group.

Sub-pathway: adenosylcobalamin from cob(II)yrinate a,c-diamide
Step 7 of 7: Adenosylcobinamide-GDP ribazoletransferase, gene cobS (PH0373), UniProt O58111, EC 2.7.8.26
  alpha-ribazole + adenosylcob(III)inamide-GDP = adenosylcob(III)alamin + GMP + H(+) [RHEA:16049]
  alpha-ribazole 5'-phosphate + adenosylcob(III)inamide-GDP = adenosylcob(III)alamin 5'-phosphate + GMP + H(+) [RHEA:23560]
  Cofactors: Mg(2+)
  Location: Cell membrane; Multi-pass membrane protein
  Evidence for the pathway: by sequence model
